Drug: Abrilumab (USAN/INN)
KEGG drug D10540

Properties:
- Type: Monoclonal antibody

Efficacy:
- Anti-inflammatory

Targets:
- ITGA4/ITGB7

Classification:
- Target-based classification of drugs > Cell surface molecules and ligands > Cell adhesion molecules: other families > Integrins > ITGA4/ITGB7

Comment:
- Treatment of inflammatory bowel disease

Cross-references:
- CAS: 1342290-43-0
- PubChem: 254741502
